Curated chemical-gene interactions, Comparative Toxicogenomics Database
Organism: Rattus norvegicus

Effects on cell and tissue processes:
- [[Corn Oil co-treated with (5'-(4-amino-7,7-dimethyl-2-trifluoromethyl-7H-pyrimido(4,5-b)(1,4)oxazin-6-yl)-2',3'-dihydrospiro(cyclohexane-1,1'-inden)-4-yl)acetic acid] results in decreased intestinal epithelial structure maintenance] which results in increased transport of the compound, in Intestine, Small (PMID 39096942)
- [Cholic Acid results in increased transepithelial transport] which results in increased abundance of the compound, in Plasma (PMID 35584729)
- [[Corn Oil co-treated with (5'-(4-amino-7,7-dimethyl-2-trifluoromethyl-7H-pyrimido(4,5-b)(1,4)oxazin-6-yl)-2',3'-dihydrospiro(cyclohexane-1,1'-inden)-4-yl)acetic acid] results in increased xenobiotic transport] which results in increased transport of the compound, in Intestine, Small (PMID 39096942)

Compound: fluorescein isothiocyanate dextran (MeSH C015219)
